Signed pathway graph from Reactome. Organism: Homo sapiens.

NRP1:VERGF165:VERGFR2 is a complex of KDR, VEGFA, NRP-1
NRP-2:VEGFR1 is a complex of VEGFR1, NRP-2

Genes (4): FLT1, KDR, NRP1, VEGFA

Pathway: Neurophilin interactions with VEGF and VEGFR